MNXR149093: trans hexadecenoyl-[acp] reductase

Reaction: NADH (MNXM10) + H(+) (MNXM1) + O-(S-2E-hexadecenoylpantetheine-4'-phosphoryl)-L-serine residue (MNXM728712) = O-(S-hexadecanoylpantetheine-4'-phosphoryl)-L-serine residue (MNXM728537) + NAD(+) (MNXM8)
Mass and charge balanced.
Compounds:
- NADH (MNXM10; chebi:57945), C21H27N7O14P2, charge -2, SMILES NC(=O)C1=CN([C@@H]2O[C@H](COP(=O)([O-])OP(=O)([O-])OC[C@H]3O[C@@H](N4C=NC5=C4N=CN=C5N)[C@H](O)[C@@H]3O)[C@@H](O)[C@H]2O)C=CC1
- H(+) (MNXM1; mnx:PROTON), H, charge 1, SMILES [H+]
- O-(S-2E-hexadecenoylpantetheine-4'-phosphoryl)-L-serine residue (MNXM728712; chebi:78481), C30H53N3O9PS*2, charge -1, SMILES [*]N[C@@H](COP(=O)([O-])OCC(C)(C)[C@@H](O)C(=O)NCCC(=O)NCCSC(=O)/C=C/CCCCCCCCCCCCC)C([*])=O
- O-(S-hexadecanoylpantetheine-4'-phosphoryl)-L-serine residue (MNXM728537; chebi:78483), C30H55N3O9PS*2, charge -1, SMILES [*]N[C@@H](COP(=O)([O-])OCC(C)(C)[C@@H](O)C(=O)NCCC(=O)NCCSC(=O)CCCCCCCCCCCCCCC)C([*])=O
- NAD(+) (MNXM8; chebi:57540), C21H26N7O14P2, charge -1, SMILES NC(=O)C1=CC=C[N+]([C@@H]2O[C@H](COP(=O)([O-])OP(=O)([O-])OC[C@H]3O[C@@H](N4C=NC5=C4N=CN=C5N)[C@H](O)[C@@H]3O)[C@@H](O)[C@H]2O)=C1
EC numbers: 1.3.1.9 (enoyl-[acyl-carrier-protein] reductase (NADH))

The same reaction in each source database:
- MetaCyc RXN-9663 (trans hexadecenoyl-[acp] reductase): a palmitoyl-[acp] + NAD+ <= a (2E)-hexadec-2-enoyl-[acp] + NADH + H+
